MNXR187416: reaction in the MetaNetX namespace

Reaction: 11alpha,30-dihydroxy-beta-amyrin + Reduced flavin + O2 = Flavin + 30-hydroxy-11-oxo-beta-amyrin + 2 H2O
Not balanced or not checked.
Compounds:
- 11alpha,30-dihydroxy-beta-amyrin (MNXM13976; metacycM:CPD-13669), C30H50O3, charge 0, SMILES CC1(C)C2CC[C@]3(C)C([C@H](O)C=C4C5C[C@@](C)(CO)CC[C@]5(C)CC[C@]43C)[C@@]2(C)CC[C@@H]1O
- Reduced flavin (MNXM728242; seedM:cpd21035), C12H11N4O2*, charge 0, SMILES [*]N1C2=CC(C)=C(C)C=C2NC2C(=O)NC(=O)N=C21
- O2 (MNXM735438; chebi:15379), O2, charge 0, SMILES O=O
- Flavin (MNXM729101; seedM:cpd11630), C12H9N4O2*, charge 0, SMILES [*]N1C2=CC(C)=C(C)C=C2N=C2C(=O)NC(=O)N=C21
- 30-hydroxy-11-oxo-beta-amyrin (MNXM734949; metacycM:CPD-13670), C30H48O3, charge 0, SMILES CC1(C)C2CC[C@]3(C)C(C(=O)C=C4C5C[C@@](C)(CO)CC[C@]5(C)CC[C@]43C)[C@@]2(C)CC[C@@H]1O
- H2O (WATER; mnx:WATER), H2O, charge 0, SMILES [H]O[H]

The same reaction in each source database:
- ModelSEED rxn47393: O2 + Reduced flavin + 11alpha,30-dihydroxy-beta-amyrin = 2 H2O + H+ + Flavin + 30-hydroxy-11-oxo-beta-amyrin
